Automatic matches of the figure's words to Homo sapiens gene names (unchecked): IL6, TNFSF11, TNF, IL17A, IFNG, IL16, IDO1, TGFB1, TGFB2, TGFB3

Caption: sCD83 has strong modulatory capacities in the murine AIA model for RA. sCD83 within the synovial cavities has four major striking effects on the pathogenesis of arthritis: (1) sCD83 induces both, the enzymatic and signaling activity of IDO in DCs as well as synovial fibroblasts. IDO leads to local tryptophan degradation and increased kynurenine levels, thereby (2) hampering the proliferation and differentiation of effector T helper cells and the subsequent reduction of proinflammatory cytokine levels. Furthermore, the increasing kynurenine to tryptophan ratio provides an anti-inflammatory environment and (3) promotes the differentiation of Tregs. This effect is further enhanced by TGFβ, a key cytokine of the non-canonical signaling pathway of IDO. The induction of TGFβ and Tregs, and the reduced levels of proinflammatory cytokines within the knee joints, (4) hamper osteoclast formation and activity. Moreover, sCD83 has a direct inhibitory effect on the osteoclastogenesis.
Paper: The CD83 Molecule – An Important Immune Checkpoint. Linda Grosche, et al. Front Immunol. 2020;11:721. PMC7181454, FIGURE 5
Pathway figure: sCD83 has strong modulatory capacities in the murine AIA model for RA
